Reaction: Benzoyl-CoA + 10-Deacetyl-2-debenzoylbaccatin III <-> Coenzyme A + 10-Deacetylbaccatin III (SABIO-RK)